Relations of Homo sapiens FUCA2 in Comparative Toxicogenomics Database, through Pathway Commons

FUCA2 is affected by (+)-catechin [PMID 24763279]; (-)-epigallocatechin 3-gallate [PMID 22079256]; CH-223191 [PMID 29704546]; Resveratrol [PMID 23557933]; all-trans-retinoic acid [PMID 33167477]; aristolochic acid A [PMID 33212167]; benzo[a]pyrene [PMID 27901495]; diethylstilbestrol [PMID 36621641]; fragrance [PMID 24768652]; ivermectin [PMID 32959892]; phenobarbital [PMID 19159669]; potassium chromate [PMID 22079256]; valproic acid [PMID 29501571].